Text mining of the figure suggests these Homo sapiens genes: ASL, NAA15

Caption: The urea cycle produces urea from the nitrogenous waste products of protein metabolism. The six enzymes of the pathway are numbered 1–6, with their associated gene in brackets.
Paper: Urea cycle disorder misdiagnosed as multiple sclerosis: a case report and review of the literature. Hussein Algahtani, et al. Neuroradiol J. 2018 Apr;31(2):213-217. PMC5882056, Figure 1
Pathway figure: The urea cycle produces urea from the nitrogenous waste products of protein metabolism
